Operon: btuB-murI
Species: Escherichia coli K-12 MG1655
Database: RegulonDB 14.5
Location: 4163639-4166285, forward strand
Promoter sequences: the transcription start is the capital letter

Genes in order:
1. btuB (b3966): cobalamin outer membrane transporter
2. murI (b3967): glutamate racemase

Transcription units:
- btuB, murI, from promoter btuBp (sigma70), start -240 from btuB, sequence gaattcctatttgtgagctacgtctggacagtaacttgttacaacctgtagcatccacttGccggtcctgtgagttaatag; repressed by GadX; ends at a mapped terminator. Weak evidence.
